Organism: Yersinia pestis

Sub-pathway: glycine from L-threonine
Step 1 of 2: L-threonine 3-dehydrogenase, gene tdh (YPO0060), UniProt Q8ZJN2, EC 1.1.1.103
  L-threonine + NAD(+) = (2S)-2-amino-3-oxobutanoate + NADH + H(+) [RHEA:13161]
  Cofactors: Zn(2+)
  Location: Cytoplasm
  Function: Catalyzes the NAD(+)-dependent oxidation of L-threonine to 2-amino-3-ketobutyrate.
  Evidence for the pathway: by sequence model

Pathway: L-threonine degradation via oxydo-reductase pathway (amino-acid degradation) in Yersinia pestis.
